EC 5.1.1.18: serine racemase (BRENDA) (part 2 of 6)
Reaction: L-serine = D-serine
Function in Mus musculus: physiological function (serine racemase is an enzyme which synthesizes D-serine, an endogenous co-agonist of N-methyl-D-aspartate (NMDA) receptors. N-methyl-D-aspartate receptors play a role in behavioral abnormalities observed after administration of the psychostimulant, methamphetamine. Role of serine racemase in behavioral sensitization in mice after repeated administration of methamphetamine, overview) [Horio 2012]; evolution (SerRs and AspRs are not separated by their racemase functions and form a serine/aspartate racemase family cluster based on phylogenetic analysis) [Uda 2017]; role of individual residues at position 150-152, overview [Uda 2017]; malfunction (HEK-293T cells expressing the wild-type enzyme and hyperactive mutant Q155D show resistance to staurosporine-induced apoptosis, compared with nontransfected HEK-293T cells and cells expressing the catalytically-dead enzyme mutant K56G. The wild-type enzyme-expressing cells also show a significant higher viability than the cells expressing hyperactive mutant Q155D enzyme mutant. Elevated phosphorylation levels of Bcl-2 at Ser70 and Akt at Ser473 and Thr308, which are related to cell survival, occur in the cells expressing wild-type enzyme and mutant Q155D, elevated levels of acetyl CoA and ATP in cells expressing the wild-type enzyme. Phenotypes, overview) [Talukdar 2017]; physiological function (serine racemase catalyzes the production of D-serine, a co-agonist of the N-methyl-D-aspartatereceptor (NMDAR), contribution of the enzyme in the NMDAR-mediated neuronal cell death process. The racemization reaction catalyzed by serine racemase may have a more protective role against apoptosis than the alpha,beta-elimination reaction) [Talukdar 2017]; physiological function (serine racemase is a key player in apoptosis and necrosis) [Canu 2014]; malfunction (D-Asp levels are significantly lower in the hippocampi and frontal cortices of SRR-knockout mice, approximately half the levels recorded from wild-type mice. These results are consistent with those from a previous study. In contrast, D-Asp abundance is not altered in the cerebellums or testes of SRR-knockout mice) [Ito 2016]; physiological function (serine racemase, SRR, is involved in D-aspartate biosynthesis, SRR is responsible for D-Asp production in certain organs and/or tissues) [Ito 2016]
Localisation in Mus musculus: soluble [Wolosker 1999a]; membrane (membrane association via phospholipid binding. The enzyme is prominently associated with the plasma membrane but also is detected in granular structures that may be vesicles associated with the plasma membrane or other cellular components) [Mustafa 2009]; cytosol [Foltyn 2010]; membrane [Foltyn 2010]; cytoplasm [Talukdar 2017]
Source tissue in Mus musculus: brain cortex (increase of enzyme expression after birth) [Wang 2003]; cerebellum (increase of enzyme expression after birth) [Wang 2003]; corpus striatum (increase of enzyme expression after birth) [Wang 2003]; brain [Dunlop 2005, Neidle 2002, Baumgart 2007, Mustafa 2007, Miya 2008, Mustafa 2010, Mustafa 2009, Wolosker 2011, Wolosker 2012, Ohide 2011, Talukdar 2017, Ito 2016]; retina (Müller cells and astrocytes in retina) [Stevens 2003]; brain (astrocyte glia, activation of enzyme by glutamate neurotransmission involving alpha-amino-3-hydroxy-5-methylisoxazole-4-propionic acid receptors) [Kim 2005]; brain (glial cells of brain, highest levels of enzyme in astrocyte-enriched cultures) [Wolosker 1999a]; eye [Dun 2007b]; ganglion (primary ganglion cell, robust expression of serine racemase) [Dun 2007b]; retina (neuronal ganglion cells) [Dun 2007b]; retina (intact retina of 1-3 day, 3 week, and 18 week old mouse. Robust expression of serine racemase, levels are developmentally regulated, with high levels during the early postnatal period, but diminishing considerably in the mature retina. D-Serine levels are regulated accordingly.) [Dun 2007b]; retinal ganglion cell (developmental regulation of enzyme expression, in situ hybridization analysis, overview, D-serine levels are quite high in ganglion cells of neonatal retinas and decreasing rapidly postnatally) [Dun 2007b]; astrocyte [Mustafa 2007, Mustafa 2009, Wolosker 2011, Ding 2011, Talukdar 2017]; neuron [Mustafa 2007, Mustafa 2009, Talukdar 2017, Canu 2014]; brain (expression of serine racemase and of protein interacting with C-kinase, PICK1 are developmentally regulated. In neonatal mice with knock-out of protein interacting with C-kinase, PICK1 the levels of D-serine are selectively decreased in the forebrain) [Hikida 2008]; cerebellar Purkinje cell (of adult cerebellum, weak but significant expression) [Miya 2008]; cerebellum (adult cerebellum, weak but significant expression in gamma-aminobutyrate, i.e. GABAergic Purkinje cells) [Miya 2008]; cerebral cortex (pyramidal neuron of cerebral cortex and hippocampal CA1 region, predominant localization) [Miya 2008]; corpus striatum (expression in gamma-aminobutyrate, i.e. GABAergic medium-spine neuron) [Miya 2008]; hippocampus (pyramidal neuron of cerebral cortex and hippocampal CA1 region, predominant localization) [Miya 2008]; neuron (pyramidal neuron of cerebral cortex and hippocampal CA1 region, predominant localization. Serine racemase co-localizes with neuron-specific nuclear protein) [Miya 2008]
Source tissue in Mus musculus: brain (expression pattern of the enzyme in brain tissues) [Labrie 2009]; cerebellum [Labrie 2009]; frontal cortex [Labrie 2009, Ito 2016]; frontal lobe [Labrie 2009]; hippocampus [Labrie 2009, Wolosker 2012, Ohide 2011, Ito 2016]; glia [Mustafa 2009]; neuron (the enzyme is predominantly found in neurons) [Wolosker 2011]; neuroglia cell [Ding 2011]; neuroglial cell [Ding 2011]; neuron (serine racemase is localized mainly in neurons) [Ding 2011]; oligodendrocyte [Ding 2011]; cerebellum (adult, weak but significant enzyme signals are detected in GABAergic Purkinje cells) [Wolosker 2012]; cerebral cortex [Wolosker 2012, Ohide 2011]; corpus striatum (gamma-aminobutyric acid-ergic medium spiny neurons) [Wolosker 2012]; liver [Wolosker 2012]; the enzyme colocalizes with neuron-specific nuclear protein, but not with astrocytic markers, namely, glial fibrillary acidic protein, and 3-phosphoglycerate dehydrogenase [Wolosker 2012]; neuron (primarily, pyramidal neurons of the cerebral cortex and hippocampal CA1 region) [Wolosker 2012]; astrocyte (from forebrain, very low expression level) [Balu 2014]; forebrain (high expression level, especially in neocortex and hippocampus) [Balu 2014]; hippocampus (not including stratum pyramidale and the granule cell layer) [Balu 2014]; quantitative immunohistochemic analysis, overview [Balu 2014]; neocortex [Balu 2014]; neuron (GABAergic interneurons) [Balu 2014]; astrocyte (protoplasmic) [Ohide 2011]; corpus striatum [Ohide 2011]; neuron (the enzyme is present predominantly in the neurons) [Ohide 2011]; olfactory bulb [Ohide 2011]; central nervous system [Inoue 2014]; keratinocyte (epidermal) [Inoue 2014]; skin (localization of the enzme protein in the granular and cornified layer of the epidermis) [Inoue 2014]
Post-translational modification in Mus musculus: phosphoprotein (serine racemase is phosphorylated at Thr71 and Thr227, Thr71 phosphorylation increases serine racemase activity) [Foltyn 2010]; nitrosylation (S-nitrosylation inhibits racemase activity) [Ohide 2011]; phosphoprotein (serine racemase can be activated by phosphorylation) [Ohide 2011]
Variants in Mus musculus: H152S (ratio of elimination reaction to racemization is 1.4 compared to 3.7 in wild-type) [Foltyn 2005]; N154F (ratio of elimination reaction to racemization is 0.33 compared to 3.7 in wild-type) [Foltyn 2005]; P153S (ratio of elimination reaction to racemization is 0.24 compared to 3.7 in wild-type) [Foltyn 2005]; Q155D (ratio of elimination reaction to racemization is 0.25 compared to 3.7 in wild-type) [Foltyn 2005]; K56G (no enzymic activity) [Wolosker 1999a]; C113S (site-directed mutagenesis, the mutant is resistant to regulation by nitrosylation by NO) [Mustafa 2007]; K51A (site-directed mutagenesis, the K51A mutant shows substantially less ATP binding and reduced activity compared to the wild-type enzyme) [Mustafa 2007]; in neonatal mice with knock-out of protein interacting with C-kinase, PICK1 the levels of D-serine are selectively decreased in the forebrain [Hikida 2008]; serine racemase knock-out mice show a 90% decrease in forebrain D-serine content and a reduced neurotoxicity induced by NMDA- and beta-amyloid1-42-peptide injections in the forebrain [Inoue 2008]; targeted disruption of serine racemase results in profoundly altered glutamatergic neurotransmission and subtle but significant behavioral abnormailites that reflect hyperactivity and impaired spatial memory, and that are consistent with elevated anxiety [Basu 2008]; generation of mice with an ENU-induced mutation, SrrY269stop, that results in a complete loss of Srr activity and dramatically reduced D-serine levels. Mutant mice display behaviors relevant to schizophrenia, including impairments in prepulse inhibition, sociability and spatial discrimination. Behavioral deficits are exacerbated by an NMDAR antagonist and ameliorated by D-serine or the atypical antipsychotic clozapine. Expression profiling reveals that the Srr mutation influences several genes that are linked to schizophrenia and cognitive ability, expression pattern of the enzyme in mutant brain tissues, detailed phenotype, overview [Labrie 2009]; targeted deletion of the enzyme lead to markedly diminished nitric oxide formation and neurotoxicity in the brain, NO formation and nitrosylation of NO targets are reduced. Knockout mice show highly diminished infarct volume following middle cerebral artery occlusion in several regions of the brains, while the number and sensitivity of the NMDA receptors are increased, phenotype, overview [Mustafa 2010]; enzyme mutants that cannot bind phosphatidylinositol(4,5)-bisphosphate lose their membrane localizations and display a 4fold enhancement of catalytic activity. Moreover, metabotropic glutamate receptors activation of the enzyme activity is abolished by inhibiting phospholipase C [Mustafa 2009]
Variants in Mus musculus: K56G (inactive) [Wolosker 2011]; generation of enzyme knockout mutant mice, phenotypes, overview [Inoue 2014]; H150S (site-directed mutagenesis, the mutant shows altered substrate specificity and activity compared to the wild-type enzyme) [Uda 2017]; H150S/N152S (site-directed mutagenesis, the mutant shows altered substrate specificity and activity compared to the wild-type enzyme) [Uda 2017]; H150S/P151S (site-directed mutagenesis, the mutant shows altered substrate specificity and activity compared to the wild-type enzyme) [Uda 2017]; H150S/P151S/N152S (site-directed mutagenesis, the mutant shows altered substrate specificity and activity compared to the wild-type enzyme) [Uda 2017]; introducing the triple serine loop region into SerRs promotes aspartate racemization [Uda 2017]; N152S (site-directed mutagenesis, the mutant shows altered substrate specificity and activity compared to the wild-type enzyme) [Uda 2017]; P151S (site-directed mutagenesis, the mutant shows altered substrate specificity and activity compared to the wild-type enzyme) [Uda 2017]; P151S/N152S (site-directed mutagenesis, the mutant shows altered substrate specificity and activity compared to the wild-type enzyme) [Uda 2017]; K56G (site-directed mutagenesis, catalytically inactive mutant) [Talukdar 2017]; Q155D (site-directed mutagenesis, catalytically hyperactive mutant, the mutant shows enhanced racemization and reduced alpha,beta-elimination activities) [Talukdar 2017]; S84A (site-directed mutagenesis, SRR mutant S84A shows Ser dehydratase activity, but no Ser racemase activity, the S84A mutation completely abolishes racemization activity for both Ser and Asp. Mutation S84A results in the loss of the enzyme's D-Ser dehydrase activity without changing L-Ser dehydrase activity) [Ito 2016]
Subunits in Mus musculus: x * 36121, MALDI-MS, x * 36123, calculated [Strisovsky 2005]; dimer (2 * 37000, SDS-PAGE) [Strisovsky 2003]; dimer (2 * 37500, SDS-PAGE, dimer-tetramer equilibrium) [Cook 2002]; tetramer (4 * 37500, SDS-PAGE, dimer-tetramer equilibrium) [Cook 2002]; x * 36300, calculated, x * 38000, SDS-PAGE [Wolosker 1999a]; x * 38000, SDS-PAGE [Dun 2007b]; x * 29000, truncated mutant enzyme, SDS-PAGE [Labrie 2009]; x * 37000, SDS-PAGE [Ding 2011]; x * 36000-37000 [Ohide 2011]; homodimer (dimeric structure, overview) [Canu 2014]
Molecular weight in Mus musculus: 36121 Da (x * 36121, MALDI-MS, x * 36123, calculated) [Strisovsky 2005]; 36123 Da (x * 36121, MALDI-MS, x * 36123, calculated) [Strisovsky 2005]; 37000 Da (2 * 37000, SDS-PAGE) [Strisovsky 2003]; 78000 Da (gel filtration) [Strisovsky 2003]; 37500 Da (2 * 37500, SDS-PAGE, dimer-tetramer equilibrium) [Cook 2002]; 37500 Da (4 * 37500, SDS-PAGE, dimer-tetramer equilibrium) [Cook 2002]; 82900 Da (gel filtration) [Cook 2002]; 153000 Da (gel filtration) [Cook 2002]; 55000 Da (isoforms A and B, gel filtration) [Neidle 2002]; 36300 Da (x * 36300, calculated, x * 38000, SDS-PAGE) [Wolosker 1999a]; 38000 Da (x * 36300, calculated, x * 38000, SDS-PAGE) [Wolosker 1999a]; 38000 Da (x * 38000, SDS-PAGE) [Dun 2007b]; 29000 Da (x * 29000, truncated mutant enzyme, SDS-PAGE) [Labrie 2009]; 37000 Da (x * 37000, SDS-PAGE) [Ding 2011]
pH optimum in Mus musculus: 8-9.5 [Strisovsky 2003]; 8.1 (assay at) [Baumgart 2007]; 7.7 (assay at) [Mustafa 2007]; 8 (assay at) [Hoffman 2009b, Uda 2017, Ito 2016]
pH range in Mus musculus: 6.5 (negligible activity below) [Strisovsky 2003]
Temperature optimum in Mus musculus: 37 °C (assay at) [Baumgart 2007, Mustafa 2007, Hoffman 2009b, Ito 2016]; 30 °C (assay at) [Uda 2017]
Cloning in Mus musculus: expression of untagged and of N-terminally His6-tagged and C-terminally FLAG-tagged enzyme in COS-7 cells, co-expression with glutamate receptor interacting protein or FLAG-tagged glutamate receptor interacting protein domain PDZ6 [Baumgart 2007]; quantitative expression analysis [Dun 2007b]; expression of His6-tagged wild-type and mutant enzymes in Escherichia coli strain BL21(DE3) [Mustafa 2007]; enzyme expression in Escherichia coli strain MC1061 [Hoffman 2009b]; HEK293 cells transfected with wild-type enzyme and metabotropic glutamate receptor display a 4fold increase in enzyme activity upon treatment with the metabotropic glutamate receptor agonist dihydroxyphenylglycine [Mustafa 2009]; expression of GST-tagged fusion protein containing amino acid residue 150-190 of the mouse enzyme, expression of His-tagged enzyme in Cavia porcellus and Oryctolagus cuniculus, quantitative real-time PCR enzyme expression analysis [Inoue 2014]; gene SRR, sequence comparisons and phylogenetic tree [Uda 2017]; recombinant expression of His-tagged wild-type and mutant enzymes in HEK-293T cells [Talukdar 2017]; gene Srr, recombinant expression of wild-type and mutant enzymes in Rattus norvegicus PC-12 cells, recombinant expression of N-terminally His-tagged wild-type and mutant enzymes in Escherichia coli strain BL21(DE3). SRR-overexpressing PC-12 cells produce endogenous D-Asp and D-Ser [Ito 2016]
Purification in Mus musculus: recombinant enzyme expressed in insect cells [Strisovsky 2003]; both isoforms A and B [Neidle 2002]; recombinant His6-tagged wild-type and mutant enzymes from Escherichia coli strain BL21(DE3) using Talon resin chromatography [Mustafa 2007]; recombinant enzyme from Escherichia coli strain MC1061 by hydrophobic interaction and anion exchange chromatography, followed by ATP affinity chromatography and dialysis [Hoffman 2009b]; recombinant His-tagged wild-type and mutant enzymes from Escherichia coli strain BL21(DE3) by nickel affinity chromatography and dialysis [Ito 2016]
Application in Mus musculus: medicine (serine racemase is the major enzyme for D-serine production in the brain, D-serine is the predominant endogenous coagonist of the NMDA receptor in the forebrain, and D-serine may be involved in controlling the extent of NMDA receptor-mediated neurotoxic insults observed in disorders including Alzheimer's disease.) [Inoue 2008]; medicine (targeted disruption of serine racemase results in profoundly altered glutamatergic neurotransmission and subtle but significant behavioral abnormailites that reflect hyperactivity and impaired spatial memory, and that are consistent with elevated anxiety) [Basu 2008]
Names used in Mus musculus: SRR [Labrie 2009, Hoffman 2009b, Horio 2012, Uda 2017, Ito 2016]; SerR [Uda 2017]; cf. EC 5.1.1.13 [Ito 2016]

Protein in Homo sapiens: SRR (Q9GZT4) [Xia 2004, De Miranda 2000, Wu 2007, Smith 2010, Wang 2012, Bruno 2016, Nitoker 2015, Marchesani 2018, Mori 2014, Takahara 2017, Vorlova 2015, Canu 2014, Katane 2016]; studied in [Shoji 2006, Verrall 2007, Steffek 2006, Hoffman 2009a, Hoffman 2010, Nagayoshi 2009, Wang 2011, Balu 2014, Marchetti 2013, Campanini 2013, Ohide 2011]; bifunctional enzyme, racemization of serine and elimination of L-serine and L-serine-O-sulfate to form pyruvate [Nagayoshi 2005]; different SRR genetic variants [Labrie 2009]
Reaction and mechanism in Homo sapiens: L-serine = D-serine (racemase and dehydratase reaction mechanism of serine racemase, overview) [Smith 2010]; L-serine = D-serine (L-serine forms Schiff base with the cofactor pyridoxal 5'-phosphate, the free (non-pyridoxal 5'-phosphate cofactor binding) amino group of K56 is in the vicinity of the hydrogen on the Calpha atom, allowing the side chain of K56 to extract the proton away from the Ca atom and form a planar intermediate. the hydroxyl group of S84, on the re-face of this planar intermediate, donates its hydrogen to the Calpha atom of the intermediate resulting in the formation of D-serine. The subsequent attack of K56 on the cofactor forms the Schiff base and releases D-serine as the product. If the starting substrate is D-serine, S84 is likely to be protonated, favoring the extraction of hydrogen from the Calpha atom of pyridoxal 5'-phosphate-D-serine. The resulting planar intermediate allows K56 amino group to provide a proton from the si-face, restoring the L-serine intermediate. As a result, K56 reacts with pyridoxal 5'-phosphate to form the Schiff base and releases the L-serine as the final product. Catalytic mechanism, overview) [Wang 2012]; L-serine = D-serine (analysis of the catalytic reaction mechanism and intermediate stabilization in mammalian serine racemase using multiscale quantum-classical simulations, hybrid quantum mechanics/molecular mechanics molecular dynamics simulations in conjunction with umbrella sampling are performed, overview. The unprotonated pyridoxal 5'-phosphate-substrate intermediate is stabilized mostly due to solvation effects contributed by water molecules and active-site residues, as well as long-range electrostatic interactions with the enzyme environment) [Nitoker 2015]; L-serine = D-serine (reaction mechanism, the enzyme catalyzes the racemization of serine, but also the alpha,beta-elimination of serine forming pyruvate. Mechanicistically, the racemization and alpha,beta-elimination reactions share the same intermediate, represented by a resonance-stabilized carbanion. The intermediate forms a partition between the two pathways. L-Serine binds to pyridoxal 5'-phosphate, yielding an external aldimine intermediate, followed by the abstraction of the alpha-proton by Lys56 and formation of a planar resonance-stabilized carbanion. At this point, protonation in the opposite side of the carbanion intermediate (mediated by the Ser84-OH group) generates D-serine. Since the proton abstraction and the reprotonation steps are performed by different residues (Lys56 and Ser84) that work as acid/base catalysts, serine racemase racemization is consistent with a two-base mechanism) [Canu 2014]
Natural substrates and products in Homo sapiens: L-serine -> D-serine [Wu 2007, Hoffman 2010, Wang 2011, Balu 2014, Campanini 2013, Ohide 2011, Wang 2012]; L-serine -> D-serine (D-serine is an N-methyl-d-aspartate receptor co-agonist, synthesized by serine racemase and degraded by d-amino acid oxidase) [Verrall 2007]; L-serine -> D-serine (the astrocytic enzyme synthesizes the N-methyl-D-aspartate receptor coagonist D-serine, and is involved in development of schizophrenia and glutamatergic dysfunction, astrocytes may play a direct role in N-methyl-D-aspartate receptor dysfunction in schizophrenia, overview) [Steffek 2006]; L-serine -> D-serine (product: D-serine is an important modulator of the N-methyl-D-aspartate receptor function) [Labrie 2009]; L-serine <=> D-serine [Smith 2010, Marchetti 2013, Bruno 2016, Nitoker 2015, Marchesani 2018, Mori 2014, Takahara 2017, Vorlova 2015, Canu 2014, Katane 2016]; serine racemase is the pyridoxal 5'-phosphate-dependent enzyme that catalyzes L-serine racemisation to D-serine, and L- and D-serine beta-elimination in mammalian brain [Campanini 2013]; the enzyme binds to the glutamate receptor interacting protein, to protein interacting with C kinase 1, and Golgi-localized protein Golga 3 [Ohide 2011]
Substrates and products in Homo sapiens: L-serine -> D-serine [Xia 2004, De Miranda 2000, Verrall 2007, Steffek 2006, Labrie 2009, Nagayoshi 2009]; specific for L-serine [De Miranda 2000]; L-serine -> pyruvate + NH3 (elimination reaction) [Nagayoshi 2005]; L-serine <=> D-serine (racemization reaction) [Nagayoshi 2005]; L-serine-O-sulfate -> O-sulfopyruvate + NH3 (elimination reaction) [Nagayoshi 2005]; L-serine <=> D-serine [Hoffman 2009a]; enzyme additionally catalyzes elimination reaction of D-/L-serine and of L-serine-O-sulfate [Hoffman 2009a]; L-serine -> D-serine (enzyme residues S84 and P111 are crucial for enzyme activity) [Hoffman 2010]; the enzyme also performs an elimination reaction [Nagayoshi 2009]; D-serine <=> L-serine [Marchetti 2013]; analysis of enzyme-substrate-cofactor interactions in the active site, overview [Nitoker 2015]; reactions catalyzed by serine racemase are racemization and alpha,beta-elimination, mechanisms, overview [Canu 2014]; L-alanine <=> D-alanine (very low activity) [Katane 2016]; L-aspartate <=> D-aspartate (low activity) [Katane 2016]; L-threo-3-hydroxyaspartate <=> D-threo-3-hydroxyaspartate (i.e. L-THA, Ser racemase shows activity toward D,L-THA and L-THA. D-THA cannot act as a substrate and/or inhibitor for the enzyme. The highest level of activity is detected with L-THA) [Katane 2016]; the recombinant enzyme expressed in Escherichia coli exhibits Ser racemase activity in addition to low, but detectable, Asp and Ala racemase activities in vitro. T01H8.2 shows dehydratase activity toward several hydroxyamino acids in addition to racemase activity. Substrate specificity, overview. No activity on L-Glu [Katane 2016]; rac-threo-3-hydroxyaspartate -> D-threo-3-hydroxyaspartate (i.e. L-THA, Ser racemase shows activity toward D,L-THA and L-THA. D-THA cannot act as a substrate and/or inhibitor for the enzyme. The highest level of activity is detected with L-THA) [Katane 2016]
Cofactors in Homo sapiens: pyridoxal 5'-phosphate (consensus sequence in protein) [Xia 2004]; pyridoxal 5'-phosphate [De Miranda 2000, Bruno 2016, Nitoker 2015, Marchesani 2018, Mori 2014, Vorlova 2015, Canu 2014, Katane 2016]; pyridoxal 5'-phosphate (dependent on) [Hoffman 2010, Marchetti 2013, Campanini 2013, Wang 2012]; pyridoxal 5'-phosphate (dependent on, binding site structure, overview) [Smith 2010]; pyridoxal 5'-phosphate (dependent on, prosthetic group) [Ohide 2011]
Metals and ions in Homo sapiens: Mg2+ (enzyme residues C217 and K221 are important for Mg2+ binding and enzyme stability) [Hoffman 2010]; Mg2+ (activates) [Smith 2010, Katane 2016]; Ca2+ (stimulation 5-7fold of the enzyme's elimination and racemization activities) [Nagayoshi 2009]; Mg2+ (stimulation 5-7fold of the enzyme's elimination and racemization activities) [Nagayoshi 2009]; Mn2+ (stimulation 5-7fold of the enzyme's elimination and racemization activities) [Nagayoshi 2009]; the enzyme is activated by divalent cations [Ohide 2011]; Mg2+ (required) [Marchesani 2018]; Ca2+ (activates) [Canu 2014]; Mg2+ (activates the enzyme independently from ATP, the effect due to divalent ion and ATP is additive) [Canu 2014]; Mg2+ or Ca2+ cations interact with similar affinity to a specific site of the enzyme, the formers might represent the physiological ligand since the free Mg2+ concentration in the cells is several orders of magnitude higher than the Ca2+ concentration. The racemase activity is independently stimulated by both Mg2+ and ATP [Canu 2014]

References:
[Wang 2003] Wang, L.Z.; Zhu, X.Z. Spatiotemporal relationships among D-serine, serine racemase, and D-amino acid oxidase during mouse postnatal development (2003), Acta Pharmacol. Sin., 24, 965-974.
[Strisovsky 2005] Strisovsky, K.; Jiraskova, J.; Mikulova, A.; Rulisek, L.; Konvalinka, J. Dual substrate and reaction specificity in mouse serine racemase: identification of high-affinity dicarboxylate substrate and inhibitors and analysis of the beta-eliminase activity (2005), Biochemistry, 44, 13091-13100.
[Xia 2004] Xia, M.; Liu, Y.; Figueroa, D.J.; Chiu, C.S.; Wei, N.; Lawlor, A.M.; Lu, P.; Sur, C.; Koblan, K.S.; Connolly, T.M. Characterization and localization of a human serine racemase (2004), Brain Res. Mol. Brain Res., 125, 96-104.
[Dunlop 2005] Dunlop, D.S.; Neidle, A. Regulation of serine racemase activity by amino acids (2005), Brain Res. Mol. Brain Res., 133, 208-214.
[Strisovsky 2003] Strisovsky, K.; Jiraskova, J.; Barinka, C.; Majer, P.; Rojas, C.; Slusher, B.S.; Konvalinka, J. Mouse brain serine racemase catalyzes specific elimination of L-serine to pyruvate (2003), FEBS Lett., 535, 44-48.
[De Miranda 2000] De Miranda, J.; Santoro, A.; Engelender, S.; Wolosker, H. Human serine racemase: molecular cloning, genomic organization and functional analysis (2000), Gene, 256, 183-188.
[Cook 2002] Cook, S.P.; Galve-Roperh, I.; Martinez del Pozo, A.; Rodriguez-Crespo, I. Direct calcium binding results in activation of brain serine racemase (2002), J. Biol. Chem., 277, 27782-27792.
[Foltyn 2005] Foltyn, V.N.; Bendikov, I.; De Miranda, J.; Panizzutti, R.; Dumin, E.; Shleper, M.; Li, P.; Toney, M.D.; Kartvelishvily, E.; Wolosker, H. Serine racemase modulates intracellular D-serine levels through an alpha,beta-elimination activity (2005), J. Biol. Chem., 280, 1754-1763.
[Neidle 2002] Neidle, A.; Dunlop, D.S. Allosteric regulation of mouse brain serine racemase (2002), Neurochem. Res., 27, 1719-1724.
[Shoji 2006] Shoji, K.; Mariotto, S.; Ciampa, A.R.; Suzuki, H. Regulation of serine racemase activity by D-serine and nitric oxide in human glioblastoma cells (2006), Neurosci. Lett., 392, 75-78.
[Stevens 2003] Stevens, E.R.; Esguerra, M.; Kim, P.M.; Newman, E.A.; Snyder, S.H.; Zahs, K.R.; Miller, R.F. D-serine and serine racemase are present in the vertebrate retina and contribute to the physiological activation of NMDA receptors (2003), Proc. Natl. Acad. Sci. USA, 100, 6789-6794.
[Kim 2005] Kim, P.M.; Aizawa, H.; Kim, P.S.; Huang, A.S.; Wickramasinghe, S.R.; Kashani, A.H.; Barrow, R.K.; Huganir, R.L.; Ghosh, A.; Snyder, S.H. Serine racemase: activation by glutamate neurotransmission via glutamate receptor interacting protein and mediation of neuronal migration (2005), Proc. Natl. Acad. Sci. USA, 102, 2105-2110.
[Wolosker 1999a] Wolosker, H.; Blackshaw, S.; Snyder, S.H. Serine racemase: a glial enzyme synthesizing D-serine to regulate glutamate-N-methyl-D-aspartate neurotransmission (1999), Proc. Natl. Acad. Sci. USA, 96, 13409-13414.
[Nagayoshi 2005] Nagayoshi, C.; Ishibashi, M.; Kita, Y.; Matsuoka, M.; Nishimoto, I.; Tokunaga, M. Expression, refolding and characterization of human brain serine racemase in Escherichia coli with N-terminal His-tag (2005), Protein Pept. Lett., 12, 487-490.
[Wu 2007] Wu, S.; Basile, A.S.; Barger, S.W. Induction of serine racemase expression and D-serine release from microglia by secreted amyloid precursor protein (sAPP) (2007), Curr. Alzheimer Res., 4, 243-251.
[Verrall 2007] Verrall, L.; Walker, M.; Rawlings, N.; Benzel, I.; Kew, J.N.; Harrison, P.J.; Burnet, P.W. D-Amino acid oxidase and serine racemase in human brain: normal distribution and altered expression in schizophrenia (2007), Eur. J. Neurosci., 26, 1657-1669.
[Baumgart 2007] Baumgart, F.; Mancheno, J.M.; Rodriguez-Crespo, I. Insights into the activation of brain serine racemase by the multi-PDZ domain glutamate receptor interacting protein, divalent cations and ATP (2007), FEBS J., 274, 4561-4571.
[Dun 2007b] Dun, Y.; Duplantier, J.; Roon, P.; Martin, P.M.; Ganapathy, V.; Smith, S.B. Serine racemase expression and D-serine content are developmentally regulated in neuronal ganglion cells of the retina (2007), J. Neurochem., 104, 970-978.
[Steffek 2006] Steffek, A.E.; Haroutunian, V.; Meador-Woodruff, J.H. Serine racemase protein expression in cortex and hippocampus in schizophrenia (2006), NeuroReport, 17, 1181-1185.
[Mustafa 2007] Mustafa, A.K.; Kumar, M.; Selvakumar, B.; Ho, G.P.; Ehmsen, J.T.; Barrow, R.K.; Amzel, L.M.; Snyder, S.H. Nitric oxide S-nitrosylates serine racemase, mediating feedback inhibition of D-serine formation (2007), Proc. Natl. Acad. Sci. USA, 104, 2950-2955.
[Hikida 2008] Hikida, T.; Mustafa, A.K.; Maeda, K.; Fujii, K.; Barrow, R.K.; Saleh, M.; Huganir, R.L.; Snyder, S.H.; Hashimoto, K.; Sawa, A. Modulation of D-serine levels in brains of mice lacking PICK1 (2008), Biol. Psychiatry, 63, 997-1000.
[Miya 2008] Miya, K.; Inoue, R.; Takata, Y.; Abe, M.; Natsume, R.; Sakimura, K.; Hongou, K.; Miyawaki, T.; Mori, H. Serine racemase is predominantly localized in neurons in mouse brain (2008), J. Comp. Neurol., 510, 641-654.
[Inoue 2008] Inoue, R.; Hashimoto, K.; Harai, T.; Mori, H. NMDA- and beta-amyloid1-42-induced neurotoxicity is attenuated in serine racemase knock-out mice (2008), J. Neurosci., 28, 14486-14491.
[Basu 2008] Basu, A.C.; Tsai, G.E.; Ma, C.L.; Ehmsen, J.T.; Mustafa, A.K.; Han, L.; Jiang, Z.I.; Benneyworth, M.A.; Froimowitz, M.P.; Lange, N.; Snyder, S.H.; Bergeron, R.; Coyle, J.T. Targeted disruption of serine racemase affects glutamatergic neurotransmission and behavior (2008), Mol. Psychiatry, 14, 719-727.
[Hoffman 2009a] Hoffman, H.E.; Jiraskova, J.; Ingr, M.; Zvelebil, M.; Konvalinka, J. Recombinant human serine racemase: enzymologic characterization and comparison with its mouse ortholog (2009), Protein Expr. Purif., 63, 62-67.
[Hoffman 2010] Hoffman, H.; Jiraskova¡, J.; Zvelebil, M.; Konvalinka, J. Random mutagenesis of human serine racemase reveals residues important for the enzymatic activity (2010), Collect. Czech. Chem. Commun., 75, 59-79.
[Labrie 2009] Labrie, V.; Fukumura, R.; Rastogi, A.; Fick, L.J.; Wang, W.; Boutros, P.C.; Kennedy, J.L.; Semeralul, M.O.; Lee, F.H.; Baker, G.B.; Belsham, D.D.; Barger, S.W.; Gondo, Y.; Wong, A.H.; Roder, J.C. Serine racemase is associated with schizophrenia susceptibility in humans and in a mouse model (2009), Hum. Mol. Genet., 18, 3227-3243.
[Smith 2010] Smith, M.A.; Mack, V.; Ebneth, A.; Moraes, I.; Felicetti, B.; Wood, M.; Schonfeld, D.; Mather, O.; Cesura, A.; Barker, J. The structure of mammalian serine racemase: evidence for conformational changes upon inhibitor binding (2010), J. Biol. Chem., 285, 12873-12881.
[Hoffman 2009b] Hoffman, H.E.; Jiraskova, J.; Cigler, P.; Sanda, M.; Schraml, J.; Konvalinka, J. Hydroxamic acids as a novel family of serine racemase inhibitors: mechanistic analysis reveals different modes of interaction with the pyridoxal-5'-phosphate cofactor (2009), J. Med. Chem., 52, 6032-6041.
[Mustafa 2010] Mustafa, A.K.; Ahmad, A.S.; Zeynalov, E.; Gazi, S.K.; Sikka, G.; Ehmsen, J.T.; Barrow, R.K.; Coyle, J.T.; Snyder, S.H.; Dore, S. Serine racemase deletion protects against cerebral ischemia and excitotoxicity (2010), J. Neurosci., 30, 1413-1416.
[Mustafa 2009] Mustafa, A.K.; van Rossum, D.B.; Patterson, R.L.; Maag, D.; Ehmsen, J.T.; Gazi, S.K.; Chakraborty, A.; Barrow, R.K.; Amzel, L.M.; Snyder, S.H. Glutamatergic regulation of serine racemase via reversal of PIP2 inhibition (2009), Proc. Natl. Acad. Sci. USA, 106, 2921-2926.
[Nagayoshi 2009] Nagayoshi, C.; Ishibashi, M.; Tokunaga, M. Purification and characterization of human brain serine racemase expressed in moderately halophilic bacteria (2009), Protein Pept. Lett., 16, 201-206.
[Wolosker 2011] Wolosker, H. Serine racemase and the serine shuttle between neurons and astrocytes (2011), Biochim. Biophys. Acta, 1814, 1558-1566.
[Foltyn 2010] Foltyn, V.N.; Zehl, M.; Dikopoltsev, E.; Jensen, O.N.; Wolosker, H. Phosphorylation of mouse serine racemase regulates D-serine synthesis (2010), FEBS Lett., 584, 2937-2941.
[Ding 2011] Ding, X.; Ma, N.; Nagahama, M.; Yamada, K.; Semba, R. Localization of D-serine and serine racemase in neurons and neuroglias in mouse brain (2011), Neurol. Sci., 32, 263-267.
[Wolosker 2012] Wolosker, H.; Mori, H. Serine racemase: an unconventional enzyme for an unconventional transmitter (2012), Amino Acids, 43, 1895-1904.
[Wang 2011] Wang, W.; Barger, S.W. Roles of quaternary structure and cysteine residues in the activity of human serine racemase (2011), BMC Biochem., 12, 63.
[Balu 2014] Balu, D.T.; Takagi, S.; Puhl, M.D.; Benneyworth, M.A.; Coyle, J.T. D-Serine and serine racemase are localized to neurons in the adult mouse and human forebrain (2014), Cell. Mol. Neurobiol., 34, 419-435.
[Marchetti 2013] Marchetti, M.; Bruno, S.; Campanini, B.; Peracchi, A.; Mai, N.; Mozzarelli, A. ATP binding to human serine racemase is cooperative and modulated by glycine (2013), FEBS J., 280, 5853-5863.
[Campanini 2013] Campanini, B.; Spyrakis, F.; Peracchi, A.; Mozzarelli, A. Serine racemase: a key player in neuron activity and in neuropathologies (2013), Front. Biosci., 18, 1112-1128.
[Ohide 2011] Ohide, H.; Miyoshi, Y.; Maruyama, R.; Hamase, K.; Konno, R. D-Amino acid metabolism in mammals: biosynthesis, degradation and analytical aspects of the metabolic study (2011), J. Chromatogr. B, 879, 3162-3168.
[Inoue 2014] Inoue, R.; Yoshihisa, Y.; Tojo, Y.; Okamura, C.; Yoshida, Y.; Kishimoto, J.; Luan, X.; Watanabe, M.; Mizuguchi, M.; Nabeshima, Y.; Hamase, K.; Matsunaga, K.; Shimizu, T.; Mori, H. Localization of serine racemase and its role in the skin (2014), J. Invest. Dermatol., 134, 1618-1626.
[Horio 2012] Horio, M.; Kohno, M.; Fujita, Y.; Ishima, T.; Inoue, R.; Mori, H.; Hashimoto, K. Role of serine racemase in behavioral sensitization in mice after repeated administration of methamphetamine (2012), PLoS ONE, 7, e35494.
[Wang 2012] Wang, C.Y.; Ku, S.C.; Lee, C.C.; Wang, A.H. Modulating the function of human serine racemase and human serine dehydratase by protein engineering (2012), Protein Eng. Des. Sel., 25, 741-749.
[Uda 2017] Uda, K.; Abe, K.; Dehara, Y.; Mizobata, K.; Edashige, Y.; Nishimura, R.; Radkov, A.D.; Moe, L.A. Triple serine loop region regulates the aspartate racemase activity of the serine/aspartate racemase family (2017), Amino Acids, 49, 1743-1754 .
[Bruno 2016] Bruno, S.; Marchesani, F.; Dellafiora, L.; Margiotta, M.; Faggiano, S.; Campanini, B.; Mozzarelli, A. Human serine racemase is allosterically modulated by NADH and reduced nicotinamide derivatives (2016), Biochem. J., 473, 3505-3516 .
[Nitoker 2015] Nitoker, N.; Major, D.T. Understanding the reaction mechanism and intermediate stabilization in mammalian serine racemase using multiscale quantum-classical simulations (2015), Biochemistry, 54, 516-527 .
[Talukdar 2017] Talukdar, G.; Inoue, R.; Yoshida, T.; Ishimoto, T.; Yaku, K.; Nakagawa, T.; Mori, H. Novel role of serine racemase in anti-apoptosis and metabolism (2017), Biochim. Biophys. Acta, 1861, 3378-3387 .
[Marchesani 2018] Marchesani, F.; Bruno, S.; Paredi, G.; Raboni, S.; Campanini, B.; Mozzarelli, A. Human serine racemase is nitrosylated at multiple sites (2018), Biochim. Biophys. Acta, 1866, 813-821 .
[Mori 2014] Mori, H.; Wada, R.; Li, J.; Ishimoto, T.; Mizuguchi, M.; Obita, T.; Gouda, H.; Hirono, S.; Toyooka, N. In silico and pharmacological screenings identify novel serine racemase inhibitors (2014), Bioorg. Med. Chem. Lett., 24, 3732-3735 .
[Takahara 2017] Takahara, S.; Nakagawa, K.; Uchiyama, T.; Yoshida, T.; Matsumoto, K.; Kawasumi, Y.; Mizuguchi, M.; Obita, T.; Watanabe, Y.; Hayakawa, D.; Gouda, H.; Mori, H.; Toyooka, N. Design, synthesis, and evaluation of novel inhibitors for wild-type human serine racemase (2017), Bioorg. Med. Chem. Lett., 28, 441-445 .
[Vorlova 2015] Vorlova, B.; Nachtigallova, D.; Jiraskova-Vanickova, J.; Ajani, H.; Jansa, P.; Rezac, J.; Fanfrlik, J.; Otyepka, M.; Hobza, P.; Konvalinka, J.; Lepsik, M. Malonate-based inhibitors of mammalian serine racemase kinetic characterization and structure-based computational study (2015), Eur. J. Med. Chem., 89, 189-197 .
[Canu 2014] Canu, N.; Ciotti, M.T.; Pollegioni, L. Serine racemase a key player in apoptosis and necrosis (2014), Front. Synaptic Neurosci., 6, 9 .
[Katane 2016] Katane, M.; Saitoh, Y.; Uchiyama, K.; Nakayama, K.; Saitoh, Y.; Miyamoto, T.; Sekine, M.; Uda, K.; Homma, H. Characterization of a homologue of mammalian serine racemase from Caenorhabditis elegans the enzyme is not critical for the metabolism of serine invivo (2016), Genes Cells, 21, 966-977 .
[Ito 2016] Ito, T.; Hayashida, M.; Kobayashi, S.; Muto, N.; Hayashi, A.; Yoshimura, T.; Mori, H. Serine racemase is involved in D-aspartate biosynthesis (2016), J. Biochem., 160, 345-353 .